Mannr (MGI:MGI:5564803)
Organism: Mus musculus
Type: Gene Ontology causal activity model

Annotated activities:
- Mannr acts causally upstream of or within regulation of gene expression [mutant phenotype: PMID 26034286]